Glycan: (Gal)2 (GlcNAc)4 (LFuc)1 (Man)3 (Asn)1
KEGG glycan G04347

[Properties]
- Mass: 1769.6 (Asn)
- Composition: (Gal)2 (GlcNAc)4 (LFuc)1 (Man)3 (Asn)1

[Cross-references]
- CCSD
- GlyTouCan: G43657WC
- JCGGDB: JCGG-STR006983
